3-Hydroxyquinaldic acid (cpd19885) in ModelSEED biochemistry

formula C10H6NO3, charge -1, mass 189.0; SMILES O=C([O-])c1nc2ccccc2cc1O; InChIKey WHKZBVQIMVUGIH-UHFFFAOYSA-M

Synonyms: 3-hydroxyquinaldate

KEGG C18621; MetaCyc CPD-18533

Consumed in:
- H2O + NADP + 3-Hydroxyquinaldic acid <=> NADPH + H+ + 3-hydroxykynurenate (rxn41522, EC 1.17.1.-)
- ATP + 3-Hydroxyquinaldic acid => PPi + 3-hydroxyquinaldate adenylate (rxn42858)